Organism: Homo sapiens
General function: Involved in calcium ion binding
Specific function: Myosin regulatory subunit that plays an important role in regulation of both smooth muscle and nonmuscle cell contractile activity via its phosphorylation. Implicated in cytokinesis, receptor capping, and cell locomotion
Domains: efhand (PF00036)

Associated metabolites
Calcium

Gene Ontology
Function: cation binding; calcium ion binding; ion binding; metal ion binding; binding

References
PMID 18669648, PMID 11780052, PMID 17287340, PMID 11942626, PMID 2526655

Protein: Myosin regulatory light polypeptide 9 (gene MYL9, UniProt P24844, HMDBP07826, locus 20q11.23); also called 20 kDa myosin light chain, LC20, MLC-2C, Myosin RLC, Myosin regulatory light chain 2, smooth muscle isoform, Myosin regulatory light chain 9, Myosin regulatory light chain MRLC1